# precondylocarpine acetate synthase
KEGG ortholog K27792
Symbol: PAS
EC: 1.21.3.11

[Reactions catalysed]
* Stemmadenine acetate + Oxygen <=> Precondylocarpine acetate + Hydrogen peroxide (R13344)

[Pathways]
* Indole alkaloid biosynthesis (map00901)
* Metabolic pathways (map01100)
* Biosynthesis of secondary metabolites (map01110)

[Modules]
* Vinblastine biosynthesis, geissoschizine => vinblastine (M00965)

[Functional classification]
* Enzymes > 1. Oxidoreductases > 1.21  Catalysing the reaction X-H + Y-H = X-Y > 1.21.3  With oxygen as acceptor > 1.21.3.11  precondylocarpine acetate synthase

[References]
* Caputi L et al. Missing enzymes in the biosynthesis of the anticancer drug vinblastine in Madagascar periwinkle. Science 360:1235-1239 (2018) PMID:29724909
